Organism: Yersinia pseudotuberculosis serotype O:1b (strain IP 31758)

Sub-pathway: D-glycero-alpha-D-manno-heptose 7-phosphate and D-glycero-beta-D-manno-heptose 7-phosphate from sedoheptulose 7-phosphate
Step 1 of 1: Phosphoheptose isomerase, gene gmhA (YpsIP31758_3170), UniProt A7FLK2, EC 5.3.1.28
  2 D-sedoheptulose 7-phosphate = D-glycero-alpha-D-manno-heptose 7-phosphate + D-glycero-beta-D-manno-heptose 7-phosphate [RHEA:27489]
  Cofactors: Zn(2+)
  Location: Cytoplasm
  Evidence for the pathway: by sequence model

Pathway: D-glycero-D-manno-heptose 7-phosphate biosynthesis (carbohydrate biosynthesis) in Yersinia pseudotuberculosis serotype O:1b (strain IP 31758).
